Organism: Xanthomonas oryzae pv. oryzae (strain MAFF 311018)

Sub-pathway: CoA from (R)-pantothenate
Step 1 of 5: Type III pantothenate kinase, gene coaX (XOO0391), UniProt Q2P8I1, EC 2.7.1.33
  (R)-pantothenate + ATP = (R)-4'-phosphopantothenate + ADP + H(+) [RHEA:16373]
  Cofactors: NH4(+), K(+)
  Location: Cytoplasm
  Function: Catalyzes the phosphorylation of pantothenate (Pan), the first step in CoA biosynthesis.
  Evidence for the pathway: by sequence model
Step 4 of 5: Phosphopantetheine adenylyltransferase, gene coaD (XOO2372), UniProt Q2P2V0, EC 2.7.7.3
  (R)-4'-phosphopantetheine + ATP + H(+) = 3'-dephospho-CoA + diphosphate [RHEA:19801]
  Cofactors: Mg(2+)
  Location: Cytoplasm
  Evidence for the pathway: by sequence model
Step 5 of 5: Dephospho-CoA kinase, gene coaE (XOO1465), UniProt Q2P5F7, EC 2.7.1.24
  3'-dephospho-CoA + ATP = ADP + CoA + H(+) [RHEA:18245]
  Location: Cytoplasm
  Function: Catalyzes the phosphorylation of the 3'-hydroxyl group of dephosphocoenzyme A to form coenzyme A.
  Evidence for the pathway: by sequence model

Pathway: coenzyme A biosynthesis (cofactor biosynthesis) in Xanthomonas oryzae pv. oryzae (strain MAFF 311018).
